Organism: Pongo abelii
Source: UbiBrowser, known E3 ligase substrates

Substrates (2):
- SMAD2 (SMAD family member 2): PMID 22199232
- CLCN5 (Cl-/H+ antiporter 5): PMID 22199232

E3 family: HECT
E3 ubiquitin ligase: NEDD4L (NEDD4 like E3 ubiquitin protein ligase)
